ATP:ethanolamine O-phosphotransferase
KEGG reaction R01468

Equation:
ATP + Ethanolamine <=> ADP + Ethanolamine phosphate

Compounds:
ATP (C00002, C10H16N5O13P3)
ADP (C00008, C10H15N5O10P2)
Ethanolamine (C00189, C2H7NO)
Ethanolamine phosphate (C00346, C2H8NO4P)

Substrate-product pairs:
ATP / ADP (RC00002)
Ethanolamine / Ethanolamine phosphate (RC00017)

Pathways:
Glycerophospholipid metabolism (map00564)
Metabolic pathways (map01100)

Modules:
Phosphatidylethanolamine (PE) biosynthesis, ethanolamine => PE (M00092)

Enzymes:
ethanolamine kinase (EC 2.7.1.82)

Orthologs:
ethanolamine kinase (ETNK, EKI, K00894): human ETNK2, ETNK1; budding yeast EKI1; Arabidopsis emb1187
choline/ethanolamine kinase (CHK, K14156): human CHKA, CHKB; Arabidopsis CK1, AT1G74320, AT4G09760

Cross-references:
RHEA: 13072
